transcription factor AP-2 epsilon
KEGG ortholog K09179
Symbol: TFAP2E

[Functional classification]
* KEGG Orthology (KO) > Brite Hierarchies > Protein families: genetic information processing > Transcription factors
* Transcription factors > Eukaryotic type > Other basic domains > AP-2 (bHSH)

[Genes in model organisms]
* Homo sapiens (human): TFAP2E
* Mus musculus (house mouse): Tfap2e
* Rattus norvegicus (rat): Tfap2e
* Danio rerio (zebrafish): tfap2e

[References]
* Tummala R et al. Molecular cloning and characterization of AP-2 epsilon, a fifth member of the AP-2 family. Gene 321:93-102 (2003) PMID:14636996
